PKA activation in glucagon signalling

Organism: Homo sapiens
Source: Reactome R-HSA-164378; GO: cellular response to glucagon stimulus (GO:0071377)

Adenylate cyclase catalyses the synthesis of cyclic AMP (cAMP) from ATP. In the absence of cAMP, protein kinase A (PKA) exists as inactive tetramers of two catalytic subunits and two regulatory subunits. cAMP binding to PKA tetramers causes them to dissociate and release their catalytic subunits as active monomers. Four isoforms of the regulatory subunit are known, that differ in their tissue specificity and functional characteristics, but the specific isoform activated in response to glucagon signaling has not yet been identified.

Part of: Glucagon signaling in metabolic regulation

Steps (the source gives no order):

Step 1. cAMP induces dissociation of inactive PKA tetramers
Inputs: PKA tetramer:4xcAMP
Outputs: 2 PRKACA,PRKACB,PRKACG + cAMP:PKA regulatory subunit
Takes place in: cytosol
Catalyst: PKA tetramer:4xcAMP, cAMP binding (active unit: PKA regulatory subunit)
The protein kinase A (PKA) regulatory subunit isoforms differ in their tissue specificity and functional characteristics. The specific isoform activated in response to glucagon signaling is not known. The PKA kinase is a tetramer of two regulatory and two catalytic subunits. The regulatory subunits block the catalytic subunits. Binding of cAMP to the regulatory subunit triggers dissociation of the tetramer into two active dimers made up of a regulatory and a catalytic subunit.
Where:
  PKA tetramer:4xcAMP = complex of 4 cAMP, PKA tetramer
  cAMP = 3',5'-cyclic AMP(1-)
  PKA tetramer = complex of 2 PKA regulatory subunit, 2 PRKACA,PRKACB,PRKACG
  PKA regulatory subunit = any of PRKAR1A, PRKAR1B, PRKAR2A, PRKAR2B
  PRKACA,PRKACB,PRKACG = any of PRKACA, PRKACB, PRKACG
  cAMP:PKA regulatory subunit = complex of 2 PKA regulatory subunit, 4 cAMP
PMID: 16407073
Follows, from another pathway: cAMP binds PKA tetramer (in CREB1 phosphorylation through the activation of Adenylate Cyclase)
Leads on, in another pathway, to: hormone-sensitive lipase (HSL) + 2 ATP -> phosphorylated HSL + 2 ADP (in Triglyceride catabolism); Phosphorylation of Aquaporin-2 by Protein Kinase A (PKA) (in Vasopressin regulates renal water homeostasis via Aquaporins); PKA phosphorylates NOS3 (eNOS) on serine-633 (in High laminar flow shear stress activates signaling by PIEZO1 and PECAM1:CDH5:KDR in endothelial cells); Phosphorylation of pChREBP (Thr 653) at Ser(196) by PKA (in PKA-mediated phosphorylation of key metabolic factors); PKA tetramer:cAMP phosphorylates PF2K-Pase (in Regulation of glycolysis by fructose 2,6-bisphosphate metabolism); PKA catalytic subunit translocates to the nucleus (in CREB1 phosphorylation through the activation of Adenylate Cyclase)

Step 2. ATP => 3',5'-cyclic AMP + diphosphate
Inputs: ATP
Outputs: cAMP + PPi
Takes place in: cytosol
Catalyst: Gs-activated adenylate cyclase [plasma membrane], adenylate cyclase activity (active unit: Adenylate cyclase) (EC 4.6.1.1)
Activated adenylate cyclase associated with the plasma membrane catalyzes the reaction of cytosolic ATP to form 3',5'-cyclicAMP and pyrophosphate (Martin et al. 1987).
Where:
  Gs-activated adenylate cyclase = complex of Gs:GTP, Adenylate cyclase (Mg2+ cofactor)
  Gs:GTP = complex of GTP, GNAS
  GNAS = any of GNAS2, GNAS1
  Adenylate cyclase (Mg2+ cofactor) = complex of 2 Mg2+, Adenylate cyclase
  Adenylate cyclase = any of ADCY2, ADCY3, ADCY4, ADCY6, ADCY7, ADCY9, ADCY1, ADCY5, ADCY8
PMID: 3104109
Follows, from another pathway: G alpha (s) activates adenylate cyclase (in Vasopressin regulates renal water homeostasis via Aquaporins)
Leads on, in another pathway, to: cAMP hydrolysis by PDE4B (in DARPP-32 events); Activation of EPACs by cAMP (in Rap1 signalling); cAMP hydrolysis by Cam-PDE 1 (in Cam-PDE 1 activation); PDE4A,C,D hydrolyse cAMP (in DARPP-32 events); cAMP binds PKA tetramer (in CREB1 phosphorylation through the activation of Adenylate Cyclase)

Participating genes (17): ADCY1, ADCY2, ADCY3, ADCY4, ADCY5, ADCY6, ADCY7, ADCY8, ADCY9, GNAS, PRKACA, PRKACB, PRKACG, PRKAR1A, PRKAR1B, PRKAR2A, PRKAR2B